# sigma factor regulator, FemR (femR, PA1911)

Organism: Pseudomonas aeruginosa PAO1
Location: Periplasmic
Specific function: sigma factor antagonist activity

## Gene Ontology
Function: sigma factor antagonist activity